Candidate Homo sapiens genes, from OCR of the figure and alias matching: KEAP1, CUL3, AHR
Candidate Mus musculus genes, from OCR of the figure and alias matching: Keap1, Cul3, 106821731, Ahr

Caption: Phytochemicals activate the nuclear factor erythroid 2-related factor 2 (Nrf2) pathway. Exposure of cells to phenolics of vegetables or coffee leads to cell stress, including oxidative stress via mostly unknown pathways, except for some involvement of the aryl hydrocarbon receptor (AHR). Major sources of radical oxygen species (ROS) during oxidative stress are the mitochondrial respiratory chain and nicotinamide adenine dinucleotide phosphate (NADPH) oxidases of the NOX family. The nuclear factor Nrf2 is usually bound to Keap1 and the Cullin 3-based E3 ubiquitin ligase (Cul3), which is followed by transport to the proteasome for degradation. This process can be blocked by modification of one or more cysteine residues of Kelch-like ECH-associated protein 1 (Keap1) by ROS, ROS-modified fatty acids or cyclic nucleotides, by nitric oxide (NO), or by direct action of phytochemical electrophiles. The protein p62 blocks binding of Nrf2 to Keap1 and channels Keap1 to autophagic destruction. Several kinases, such as members of the Src family, can phosphorylate Nrf2 and may also interfere with routing to proteasomes. All these mechanisms prevent newly formed Nrf2 from being captured by Keap1, so that translocation to the nucleus is possible. In the nucleus, Nrf2 binds to small musculoaponeurotic fibrosarcoma (sMaf) protein, and the heterodimer interacts with the antioxidant response element (ARE) upstream of several hundred genes involved in cell defense mechanisms, resulting in enhanced transcription. The following points are not depicted in the scheme: AHR forms a complex with several other proteins including heat shock protein (hsp) 90. AHR activation by selective phytochemicals not only increases intracellular oxidative stress but also leads to translocation of the factor to the nucleus where it upregulates a set of genes involved in xenobiotic defense and immunoregulation. Some of the intranuclear Nrf2 molecules are phosphorylated. Nrf2 gene expression can be modified by affecting its transcription, such as by inhibitory microRNAs; additionally, Keap1 gene expression can also be modified.
Paper: Health Effects of Coffee: Mechanism Unraveled?. Hubert Kolb, et al. Nutrients. 2020 Jun;12(6):1842. PMC7353358, F2
Pathway figure: Phytochemicals activate the nuclear factor erythroid 2-related factor 2 (Nrf2) pathway
